SIGLEC10 (Homo sapiens): relations recorded in Comparative Toxicogenomics Database

SIGLEC10 is affected by Aflatoxin B2 alpha [PMID 30157460]; all-trans-retinoic acid [PMID 33167477]; benzo[a]pyrene [PMID 27901495, 30157460]; benzo[e]pyrene [PMID 30157460]; cisplatin [PMID 27594783]; daidzein [PMID 27424125]; daidzein 7-O-beta-D-glucoside [PMID 27424125]; diazinon [PMID 22964155]; genistein [PMID 27424125]; genistein 7-O-beta-D-glucoside [PMID 27424125]; glycitein [PMID 27424125]; glycitin [PMID 27424125]; methapyrilene [PMID 30157460]; nickel atom [PMID 25583101]; ozone [PMID 26035830]; sulforaphane [PMID 26833863]; tebuconazole [PMID 30458266]; valproic acid [PMID 29154799].